Mir708 (MGI:MGI:3629686)
Organism: Mus musculus
Type: Gene Ontology causal activity model

Annotated activities:
- Mir708 acts causally upstream of or within cellular response to estrogen stimulus [PMID 18791161]
- Mir708 acts causally upstream of or within cellular response to amino acid stimulus (occurs in liver) [PMID 20548288]
Other statements:
- Mir708 (part of RISC complex) [PMID 23185045]